Source: MetaCyc pathway diagram

Processes:
1. cyanidin + UDP-α-D-glucose => cyanidin-3-O-β-D-glucoside + UDP + H+
   catalysed by: At5g17050; UDP-glucose:cyanidin 3-O-β-D-glucosyltransferase (needs or is activated by Al3+) (inhibited by p-chloromercuribenzoate, Hg2+, Mn2+); anthocyanidin 3-O-glucosyltransferase; flavonoid 3-O-glucosyltransferase; UDP-glucose:cyanidin 3-O-β-D-glucosyltransferase
2. cyanidin-3-O-β-D-glucoside + 4-coumaroyl-CoA => coenzyme A + cyanidin 3-(p-coumaroyl)-glucoside
   catalysed by: anthocyanidin 3-O-glucoside 6''-O-acyltransferase (inhibited by Al3+, Zn2+, p-chloromercuribenzoate, N-ethylmaleimide, diethylpyrocarbonate)
3. cyanidin 3-(p-coumaroyl)-glucoside + UDP-α-D-glucose => UDP + shisonin
   catalysed by: UDP-D-glucose:delphinidin-3-O-β-D-glucoside 5-O-glucosyltransferase [multifunctional] (inhibited by p-chloromercuribenzoate); anthocyanin 5-O-glucosyltransferase (inhibited by p-chloromercuribenzoate)
4. cyanidin + UDP-α-D-glucose => cyanidin 5-O-β-D-glucoside + H+ + UDP
   catalysed by: anthocyanidin 5,3-O-glycosyltransferase
5. UDP-α-D-glucose + cyanidin 5-O-β-D-glucoside => UDP + cyanin
   catalysed by: anthocyanidin 5,3-O-glycosyltransferase
6. UDP-α-D-glucose + cyanidin-3-O-β-D-glucoside => cyanin + UDP
   catalysed by: UDP-D-glucose:delphinidin-3-O-β-D-glucoside 5-O-glucosyltransferase [multifunctional] (inhibited by p-chloromercuribenzoate); flavonoid 5-O-glucosyltransferase; anthocyanin 5-O-glucosyltransferase (inhibited by p-chloromercuribenzoate)
7. 4-coumaroyl-CoA + cyanin => coenzyme A + shisonin
   catalysed by: anthocyanidin 3-O-glucoside 6''-O-acyltransferase (inhibited by p-chloromercuribenzoate, Al3+, N-ethylmaleimide, diethylpyrocarbonate, Zn2+)
8. shisonin + malonyl-CoA => coenzyme A + malonylshisonin
   catalysed by: anthocyanin 5-O-glucoside-6'''-O-malonyltransferase (needs or is activated by acetyl-CoA, Hg2+, diethylpyrocarbonate, N-ethylmaleimide) (inhibited by Cu2+, 4-coumarate, caffeate)
9. cyanidin-3-O-β-D-glucoside + UDP-α-D-glucose => cyanidin 3-O-sophoroside + UDP
   catalysed by: anthocyanidin 3-O-glucoside 2''-O-glucosyltransferase

Pathway name: superpathway of anthocyanin biosynthesis (from cyanidin and cyanidin 3-O-glucoside)

Identifier: PWY-5313
